Drug: Berotralstat hydrochloride (JAN/USAN)
KEGG drug D11674
Also called: Orladeyo (TN)

## Properties
  Formula: C30H26F4N6O. 2HCl
  Exact mass: 634.1638
  Mol weight: 635.48

## Efficacy
  Antiangioedema, Plasma kallikrein inhibitor

## Diseases
  Hereditary angioedema

## Targets
  KLKB1

## Pathways of the targets
  Complement and coagulation cascades (hsa04610)

## Networks
  Coagulation cascade (nt06514)

## Metabolism
  Transporter: ABCB1, ABCG2

## Interactions
  CYP inhibition: CYP2D6, CYP3A4

## Class
  Metabolizing enzyme inhibitor
  DG01645  CYP2D6 inhibitor
  DG02852  CYP3A/CYP3A4 inhibitor
  DG01522  CYP3A4 inhibitor
  Transporter substrate
  DG01665  ABCB1 substrate
  DG01913  ABCG2 substrate

## Classification
  Anatomical Therapeutic Chemical (ATC) classification > B BLOOD AND BLOOD FORMING ORGANS > B06 OTHER HEMATOLOGICAL AGENTS > B06A OTHER HEMATOLOGICAL AGENTS > B06AC Drugs used in hereditary angioedema > B06AC06 Berotralstat
  USP drug classification > Immunological Agents > Angioedema Agents > Kallikrein Inhibitors > Berotralstat
  Therapeutic category of drugs in Japan > 4  Agents affecting cellular function > 44  Allergic agents > 449  Miscellaneous > 4490  Miscellaneous
  Drug groups > Metabolizing enzyme inhibitor > DG01645  CYP2D6 inhibitor > DG03079  Berotralstat
  Drug groups > Metabolizing enzyme inhibitor > DG02852  CYP3A/CYP3A4 inhibitor > DG01522  CYP3A4 inhibitor > DG03079  Berotralstat
  Drug groups > Transporter substrate > DG01665  ABCB1 substrate > DG03079  Berotralstat
  Drug groups > Transporter substrate > DG01913  ABCG2 substrate > DG03079  Berotralstat
  Target-based classification of drugs > Peptidases and inhibitors > Serine peptidases > Chymotrypsin family > KLKB1
  New drug approvals in the USA [br08319.html] > New molecular entities and new therapeutic biological products
  New drug approvals in Europe [br08329.html] > European public assessment reports (EPAR) authorised medicine
  New drug approvals in Japan [br08318.html] > Drugs with new active ingredients
  New drug approvals in the USA, Europe and Japan [br08328.html] > Approval dates by FDA, EMA and PMDA
  Drug metabolizing enzymes and transporters [br08309.html] > Drug metabolizing enzymes
  Drug metabolizing enzymes and transporters [br08309.html] > Drug transporters

## Comment
  Prevention of angioedema attacks in patients with Hereditary angioedema (HAE)
  Therapeutic category: 4490
  ATC code: B06AC06
  Chemical structure group: DG03079
  Product (DG03079): D11674<JP/US>

## Cross-references
  CAS: 1809010-52-3
  PubChem: 405226541
